Proposed consequences of impaired insulin signaling in AD brain and in the STZ-injected rat brain
Dysregulation of Insulin Signaling, Glucose Transporters, O-GlcNAcylation, and Phosphorylation of Tau and Neurofilaments in the Brain . Yanqiu Deng, et al. Am J Pathol. 2009 Nov;175(5):2089-2098. PMC2774072, F7

Proposed consequences of impaired insulin signaling in AD brain and in the STZ-injected rat brain. Insulin signaling impairment first leads to decreased PI3K-AKT signaling activity via decreased IR activation, resulting in overactivation of GSK-3β. Over-activation of GSK-3β not only leads to hyperphosphorylation of tau directly, but also causes cognitive impairments via other pathways. Insulin resistance also leads to decreased GLUT1/3 expression and thus glucose uptake/metabolism in the brain. Decreased intraneuronal glucose metabolism results in decreased level of UDP-GlcNAc via the hexosamine biosynthetic pathway (HBP) and, consequently, decreased tau O-GlcNAcylation. Because the latter regulates tau phosphorylation inversely, decreased O-GlcNAcylation could facilitate hyperphosphorylation of tau, which, in turn, forms toxic tau oligomers and eventually leads to neurofibrillary degeneration. In this figure, G on tau protein represents the O-GlcNAc group, and P represents the phosphate group. Alterations observed in the STZ-injected rat brains in the present study are highlighted yellow color. Abbreviations used in this figure: ADP, adenosine diphosphate; AKT, protein kinase B; ATP, adenosine triphosphate; F-6-P, fructose-6-phosphate; Glc, glucose; GlcNAc, β-N-acetylglucosamine; Gln, glutamine; Glu, glutamate; GLUT, glucose transporter; GSK-3β, glycogen synthase kinese-3β; HIF-1α, hypoxia inducible factor-1α; IR, insulin receptor; IRS, insulin receptor substrate; mTOR, mammalian target of rapamycin; NFTs, neurofibrillary tangles; OGA, O-GlcNAcase; OGT, O-GlcNAc transferase; p70S6K, ribosomal protein S6 kinase with a molecular weight of 70kDa; PDK1, phosphoinositide dependent kinase 1; PI3K, Phosphoinositide 3-kinase; PIP2, phosphatidylinositol (3,4)-bisphosphate; PIP3, phosphatidylinositol (3,4,5)-trisphosphate; PP2A, protein phosphatase 2A; PTEN, phosphatase and tensin homolog; TCA, tricarboxylic acid cycle; UDP, uridine diphosphate.

Automatic matches of the figure's words to Homo sapiens gene names (unchecked): PTEN, MTOR, OGT, OGA
